Relations of Homo sapiens COL14A1 in Comparative Toxicogenomics Database, through Pathway Commons
This database curates links between chemicals and genes. Its gene-to-gene pairs are inferred by rule, often only because both genes are linked to the same chemical, so the cited papers may not show a direct effect.

COL14A1 has its expression controlled by NOG [PMID 27188386]; TNF.
COL14A1 is affected by 17beta-estradiol [PMID 20226447]; 4-nonylphenol [PMID 23626723]; 4-tert-octylphenol [PMID 23626723]; 5-aza-2'-deoxycytidine [PMID 19194470]; 5-azacytidine [PMID 19194470]; Arsenic Trioxide [PMID 20458559]; CGP 52608 [PMID 28238834]; Cuprizon [PMID 34122009]; Selenium [PMID 19244175]; aflatoxin B1 [PMID 23630614, 32234424]; all-trans-retinoic acid [PMID 21934132]; aristolochic acid A [PMID 33212167]; benzatropine [PMID 34122009]; benzo[a]pyrene [PMID 27901495, 30157460]; bisphenol A [PMID 27685785, 30951980, 32145629, 32156529]; cadmium atom [PMID 31738976]; cannabinoid [PMID 31250491]; cyclosporin A [PMID 34681664]; dexamethasone [PMID 25047013]; dorsomorphin [PMID 27188386]; entinostat [PMID 26272509, 27188386]; ethanol [PMID 31059573]; folic acid [PMID 21867686]; fonofos [PMID 22847954]; isotretinoin [PMID 20436886].
COL14A1 is affected by methylmercury chloride [PMID 28001369]; nickel atom [PMID 24768652, 25583101]; panobinostat [PMID 26272509, 27188386]; paraquat [PMID 34681664]; parathion [PMID 22847954]; potassium dichromate [PMID 23718831]; progesterone [PMID 20226447]; rofecoxib [PMID 17070997]; sunitinib [PMID 31533062]; terbufos [PMID 22847954]; testosterone enanthate [PMID 17440010]; trichostatin A [PMID 24935251]; triclosan [PMID 30510588, 34681664]; valproic acid [PMID 17963808, 23179753, 24383497, 24935251, 25979313, 26272509 and 2 more].
COL14A1 is in a complex with RORA.